Pyridoxine 5'-phosphate biosynthesis in Marinobacter nauticus (strain ATCC 700491 / DSM 11845 / VT8) (Marinobacter aquaeolei)

Class: Cofactor biosynthesis

Sub-pathway: pyridoxine 5'-phosphate from D-erythrose 4-phosphate
Step 2 of 5: Erythronate-4-phosphate dehydrogenase, gene pdxB (Maqu_1775), UniProt A1U1I8, EC 1.1.1.290
  4-phospho-D-erythronate + NAD(+) = (R)-3-hydroxy-2-oxo-4-phosphooxybutanoate + NADH + H(+) [RHEA:18829]
  Location: Cytoplasm
  Evidence for the pathway: by sequence model
Step 4 of 5: 4-hydroxythreonine-4-phosphate dehydrogenase, gene pdxA (Maqu_3508), UniProt A1U6F9, EC 1.1.1.262
  4-(phosphooxy)-L-threonine + NAD(+) = 3-amino-2-oxopropyl phosphate + CO2 + NADH [RHEA:32275]
  Cofactors: Zn(2+), Mg(2+), Co(2+)
  Location: Cytoplasm
  Function: Catalyzes the NAD(P)-dependent oxidation of 4-(phosphooxy)-L-threonine (HTP) into 2-amino-3-oxo-4-(phosphooxy)butyric acid which spontaneously decarboxylates to form 3-amino-2-oxopropyl phosphate (AHAP).
  Evidence for the pathway: by sequence model
